MNXR187888: reaction in the MetaNetX namespace

Reaction: glycine + 3-hydroxyhexadecanoyl-CoA = CoA + N-(3-Hydroxy-1-oxohexadecyl)-glycine
Mass and charge balanced.
Compounds:
- glycine (MNXM29; chebi:57305), C2H5NO2, charge 0, SMILES [NH3+]CC(=O)[O-]
- 3-hydroxyhexadecanoyl-CoA (MNXM819991; metacycM:CPD-21036), C37H62N7O18P3S, charge -4, SMILES CCCCCCCCCCCCCC(O)CC(=O)SCCNC(=O)CCNC(=O)[C@H](O)C(C)(C)COP(=O)([O-])OP(=O)([O-])OC[C@H]1O[C@@H](N2C=NC3=C2N=CN=C3N)[C@H](O)[C@@H]1OP(=O)([O-])[O-]
- CoA (MNXM727276; chebi:57287), C21H32N7O16P3S, charge -4, SMILES CC(C)(COP(=O)([O-])OP(=O)([O-])OC[C@H]1O[C@@H](N2C=NC3=C2N=CN=C3N)[C@H](O)[C@@H]1OP(=O)([O-])[O-])[C@@H](O)C(=O)NCCC(=O)NCCS
- N-(3-Hydroxy-1-oxohexadecyl)-glycine (MNXM818913; chebi:182594), C18H35NO4, charge 0, SMILES CCCCCCCCCCCCCC(O)CC(=O)NCC(=O)O

The same reaction in each source database:
- ModelSEED rxn48253: Glycine + CPD-21036 = CoA + H+ + N-(3-hydroxyhexadecanoyl)glycine
